Text mining of the figure suggests these Homo sapiens genes: DNAJB9, FOXD3, ATP8A2, GDF10, HSPA5, FUT3, ERN1, WDTC1

Caption: DNAJB9 in normal physiology. DNAJB9 is a key cochaperone of heat shock protein 70 (HSP70) in maintaining cellular protein homeostasis. It has two domains known as targeting domain and J-domain. Targeting domain is responsible for binding to its target proteins. On the other hand, J-domain facilitates binding Ig protein (BiP) (a member of HSP70) to tightly bind with inositol-requiring enzyme 1 (IRE-1). In the normal physiologic state, DNAJB9 is upregulated during hematopoietic stem cell differentiation, macrophage activation, angiogenesis, and plasma cell differentiation. In a non-ER-stressed state, DNAJB9 will binds to IRE-1 and the J-domain will hydrolyze the ATP that binds to BiP. Consequently, BiP-ADP will bind to IRE-1 which prevents IRE-1 dimerization. This in turn will suppress the unfolded protein response (UPR) in the normal state. In an ER-stressed state, DNAJB9 together with BiP will bind to the accumulated misfolded proteins and lead the misfolded protein to endoplasmic reticulum (ER)–associated protein degradation (ERAD). On the other hand, because DNAJB9 and BiP are less available, IRE-1 could dimerize and activate UPR, leading to another pathway of protein degradation. DNAJB9, DnaJ homolog subfamily B member 9.
Paper: Fibrillary Glomerulonephritis and DnaJ Homolog Subfamily B Member 9 (DNAJB9). Nattawat Klomjit, et al. Kidney360. 2020 Sep 24;1(9):1002-1013. PMC8815599, F3
Pathway figure: Fibrillary Glomerulonephritis and DnaJ Homolog Subfamily B Member 9 (DNAJB9)
